Text mining of the figure suggests these Homo sapiens genes: CD28, PDK1, BCL10, MALT1, FOXP3, DNMT1, SP1, SMAD3

Caption: A, T cell receptor (TCR) and CD28 costimulatory signals are important for induction of Foxp3. Downstream of the TCR-CD28 signal, the NFκB pathway via PDK1, PKC-θ, the BCL-10, MALT1, CARMA1 complex and IKK is critical for Foxp3 expression in the thymus, whereas CREB, NFAT, and AP1 have been demonstrated to bind to regulatory DNA elements at the Foxp3 locus. In contrast to thymic differentiation of Treg cells, weaker TCR-CD28 signals appear to favor peripheral induction of Foxp3, as evidenced by increased induction of Foxp3 among peripheral naïve CD4 T cells with early withdrawal of PI3K-Akt-mTOR signaling, and reduced CD28 signaling. TCR and CD28 signaling together with IL-2 and TGF-β are likely important for the survival and proliferation of Treg cell precursors in addition to their putative direct effects on Foxp3 expression. STAT5, activated downstream of the IL-2 receptor, binds to the promoter and an intronic regulatory DNA element within the Foxp3 locus and may have a role in transcriptional regulation of Foxp3. TGF-β dependent synergistic binding of NFAT and Smad to conserved non-coding sequence 1 (Foxp3-CNS1) is important for the peripheral induction of Foxp3. Transcription of the Foxp3 gene is likely dependent on other regulatory DNA elements in addition to the Foxp3 promoter. Foxp3-CNS2 may function in the stable maintenance of Foxp3 expression. This function of CNS2 is dependent on demethylation of the CpG island located at this region, indicating that methyl-sensitive transcription factor binding likely mediates stable expression of Foxp3. Some in vitro generated iTreg cells and activated human CD4 T cells only transiently express Foxp3 perhaps due to a heavily methylated state at CNS2. Permissive chromatin modifications such as methylation of histone 3 at lysine residue 4 (H3K4me) and acetylation of histone 3 (H3Ac) at the promoter and CNS1 associate with active transcription of Foxp3, while CNS2 chromatin is only found in a permissive state, with demethylated CpG motifs, in mature Treg cells that stably express Foxp3. The maintenance DNA methyltransferase I (DNMT1) likely represses Foxp3 expression through the propagation of methylation marks on CpG dinucleotides at CNS2.Receptors and extracellular signals are represented in yellow boxes and signaling intermediates and transcription factors in green. Regulatory DNA elements are highlighted in yellow. Grey boxes with green dotted outlines contain factors thought to be specifically important for peripheral Foxp3 induction.
Paper: Control of regulatory T cell lineage commitment and maintenance. Steven Z. Josefowicz, et al. Immunity. ;30(5):616-625. PMC4410181, Figure 2
Pathway figure: Control of regulatory T cell lineage commitment and maintenance
